# STAT1 homodimer
Organism: Homo sapiens
Complex Portal accession: CPX-6048
Assembly: Homodimer

Signal transducer and transcription activator that mediates cellular responses to interferons, interleukins and other growth factors.

Properties: Tyrosine phosphorylation enhances phosphor-Tyr:SH2 domain interactions and DNA-binding affinity.

Gene Ontology: RNA polymerase II transcription regulatory region sequence-specific DNA binding (GO:0000977); positive regulation of transcription by RNA polymerase II (GO:0045944); DNA-binding transcription factor activity (GO:0003700); RNA polymerase II transcription regulator complex (GO:0090575); receptor signaling pathway via JAK-STAT (GO:0007259)

Components:
- STAT1 (Signal transducer and activator of transcription 1-alpha/beta, UniProt P42224), 2 copies

Reactome: R-HSA-6788620, R-HSA-8985970, R-HSA-913526, R-HSA-1112541, R-HSA-6788626, R-HSA-913524, R-HSA-8987194, R-HSA-8987124
PDB structures: 1bf5, 1yvl
Evidence: physical interaction evidence used in manual assertion (ECO:0000353); intact:EBI-8689092
References: PMID 24058793, PMID 18591661, PMID 9630226, PMID 24413774, PMID 15864272